A biochemical reaction

[Equation]
Urea <=> Cyanamide + H2O

[Compounds]
* H2O (C00001, H2O)
* Urea (C00086, CH4N2O)
* Cyanamide (C01566, CH2N2)

[Substrate-product pairs]
* Urea / Cyanamide (RC00381)

[Pathways]
* Atrazine degradation (map00791)
* Microbial metabolism in diverse environments (map01120)

The reaction described above: urea hydro-lyase (cyanamide-forming)
KEGG reaction R00778

[Enzymes]
* cyanamide hydratase (EC 4.2.1.69)

[Orthologs]
* cyanamide hydratase (DDI2_3, K06035): budding yeast DDI3, DDI2

[Cross-references]
* RHEA: 23059
